Caption: A proposed model of salt-stress tolerance in plants at cellular level. The sensing of ionic stress induces a transient elevation of cytosolic Ca2+ and pH.,,, Cytosolic-Ca2+ elevation is attributed with the influx of Ca2+ from cell wall, as well as from the vacuole. ER and mitochondria may also contribute to cytosolic-Ca2+ elevation. The cytosolic-pH increase seems to be linked with vacuolar-pH decreases. Cytosolic Ca2+ elevation and pH increase, either independently or in coordination, induces the SOS pathway for ionic homeostasis through inhibition of Na+ entry, enhancing K+ uptake into the cell, and sequestration of cytosolic Na+ either into the apoplast or vacuole.,, Cell organelles, such as nucleus, mitochondria, ER etc., might also have their own Ca2+ elevation and subsequent signaling cascade for downstream responses., Osmotic stress, in contrast to ionic toxicity, may either decrease or increase cytosolic-Ca2+ level, which might be linked with the production of reactive oxygen species (ROS). ROS then activates the MAPK pathways for osmotic homeostasis and detoxification responses.
Paper: Cytosolic calcium and pH signaling in plants under salinity stress. Md Abdul Kader, et al. Plant Signal Behav. 2010 Mar;5(3):233-238. PMC2881266, F1
Pathway figure: Proposed model of salt-stress tolerance in plants at cellular level
